CDC25B
Type: protein
Organism: Homo sapiens
Identifier: P30305
Protein name: M-phase inducer phosphatase 2

Targets:
1. CDC25B up-regulates the activity of CDK1 by dephosphorylation at Thr14, Tyr15. PMID 25384584
2. CDC25B up-regulates CDK1 by dephosphorylation; target in CyclinB/CDK1. PMID 7880537
3. CDC25B up-regulates the activity of CDK2 by dephosphorylation. PMID 26474275
4. CDC25B up-regulates CyclinB/CDK1 (complex) by dephosphorylation. PMID 7880537